One subsystem of Dias2019 - GSM model of S. pneumoniae R6 (BioModels BIOMD0000001090), a genome-scale metabolic model of Streptococcus pneumoniae R6: 10 reactions and 10 genes.

- ATP + Choline → Choline phosphate + ADP in the cytoplasmic. ATP+Choline=>ADP+Cholinephosphate (EC 2.7.1.32), encoded by pck [spr1147].
- H+ + Glycerone phosphate + NADPH → NADP+ + sn-Glycerol 3-phosphate in the cytoplasmic. Glyceronephosphate+NADPH+H+=>sn-Glycerol3-phosphate+NADP+ (EC 1.1.1.94), encoded by spr0218 or gpsA [spr1902].
- CDP-diacylglycerol + sn-Glycerol 3-phosphate → CMP + Phosphatidylglycerophosphate in the cytoplasmic. CDP-diacylglycerol+sn-Glycerol3-phosphate=>CMP+Phosphatidylglycerophosphate (EC 2.7.8.5), encoded by pgsA [spr2027].
- H2O + Phosphatidylglycerophosphate → Phosphatidylglycerol + Orthophosphate in the cytoplasmic. Phosphatidylglycerophosphate+H2O=>Phosphatidylglycerol+Orthophosphate (EC 3.1.3.27), encoded by spr1189.
- CDP-diacylglycerol + Phosphatidylglycerol → CMP + Cardiolipin in the cytoplasmic. Phosphatidylglycerol+CDP-diacylglycerol=>Cardiolipin+CMP, no gene assigned.
- 2 Phosphatidylglycerol → Glycerol + Cardiolipin in the cytoplasmic. 2phosphatidylglycerol=>cardiolipin+glycerol, encoded by spr0180.
- NADH + H+ + Glycerone phosphate → sn-Glycerol 3-phosphate + NAD+ in the cytoplasmic. Glyceronephosphate+NADH+H+=>sn-Glycerol3-phosphate+NAD+ (EC 1.1.1.8, 1.1.1.94), encoded by spr0218 or gpsA [spr1902].
- 1,2-Diacyl-sn-glycerol + ATP → Phosphatidate + ADP in the cytoplasmic. ATP+1,2-Diacyl-sn-glycerol=>ADP+Phosphatidate (EC 2.7.1.107), encoded by dgkA [spr0870].
- H2O + Phosphatidate → 1,2-Diacyl-sn-glycerol + Orthophosphate in the cytoplasmic. Phosphatidate+H2O=>1,2-Diacyl-sn-glycerol+Orthophosphate (EC 3.1.3.4, 3.1.3.81), encoded by spr1732 or spr0434.
- CTP + Phosphatidate → CDP-diacylglycerol + Diphosphate in the cytoplasmic. CTP+Phosphatidate=>Diphosphate+CDP-diacylglycerol (EC 2.7.7.41), encoded by cdsA [spr0241].

Genes: pck, spr0218, gpsA, spr1189, dgkA, spr0180, spr1732, spr0434, pgsA, cdsA

Subsystem: Glycerophospholipid metabolism